ANXA2P2 (annexin A2 pseudogene 2)
Signalling relations curated in SPIKE. Organism: Homo sapiens.

- Interacts with: H2AX (IP) [PMID 20000738]